Pathway figure: Flavonoid biosynthetic pathway proposed for significant production of kaempferol and quercetin in different organisms
Paper: Discovery and Validation of a Novel Step Catalyzed by OsF3H in the Flavonoid Biosynthesis Pathway. Rahmatullah Jan, et al. Biology (Basel). 2021 Jan;10(1):32. PMC7825110, F1

Caption: Schematic representation of the flavonoid biosynthetic pathway proposed for significant production of kaempferol and quercetin in different organisms. Naringenin is a substrate used by all the organisms using different enzymes for conversion to their respective products. (A) represents the proposed pathway in yeast using the N3COX gene converting naringenin into dihydrokaempferol. (B) shows the flavonoid pathway developed in microbes with the expression of the FMO and CPR gene catalyzing kaempferol into quercetin. (C) the flavonoid pathway in Arabidopsis shows that F3′H catalyzes dihydrokaempferol into dihydroquercetin while, (D) in Lotus, DFR converts dihydrokaempferol into kaempferol, instead of the FLS enzyme. (E) shows F3′H converting kaempferol into dihydroquercetin in blackberry and (F) is our proposed pathway for flavonoid synthesis in yeast using the rice F3H gene.
